Ki-20227
Type: synthetic organic

Targets:
1. colony stimulating factor 1 receptor [CSF1R] (inhibitor, inhibition; pIC50 8.7; human; PMID 17121910)
2. colony stimulating factor 1 receptor [CSF1R] (inhibitor, inhibition; pKd 9.1; human; PMID 22037378)
3. kinase insert domain receptor [KDR] (inhibitor, inhibition; pIC50 7.9; human; PMID 17121910)
4. KIT proto-oncogene, receptor tyrosine kinase [KIT] (inhibitor, inhibition; pIC50 6.3; human; PMID 17121910)
5. platelet derived growth factor receptor beta [PDGFRB] (inhibitor, inhibition; pIC50 6.7; human; PMID 17121910)